Pathway figure: A proposed mechanism by which VEGFR2 stimulation predisposes to renal injury in the mouse kidney
Paper: Selective Stimulation of VEGFR2 Accelerates Progressive Renal Disease. Waichi Sato, et al. Am J Pathol. 2011 Jul;179(1):155-166. PMC3123850, F10
Possible Homo sapiens genes, matched automatically to the figure's text: KDR, PDGFRB, TGFB1, PDGFRA

Caption: A proposed mechanism by which VEGFR2 stimulation predisposes to renal injury in the mouse kidney. EMC, extracellular matrix; EMT, epithelial-mesenchymal transition; NO, nitric oxide; PDGF, platelet-derived growth factor; PDGFR, platelet-derived growth factor receptor; TGF-β1, transforming growth factor β1; TI, tubulointerstitial; VEGFR2, vascular endothelial growth factor receptor 2. Dashed lines indicate a proposed pathway that was not demonstrated in the present study.
